Ligand: CD276
Organism: Homo sapiens
Protein name: CD276 antigen

Receptors in cell-cell communication lists:
TREML2 (Trem-like transcript 2 protein): listed by CellChatDB v2, CellPhoneDB v5, OmniPath ligrecextra; CD276 signalling; cell-cell contact; ligand-receptor; PMID 31044564